Reaction: NADH (MNXM10) + 2 H(+) (MNXM1) + N-acetyl-D-glucosaminate (MNXM2262) = N-acetyl-beta-D-glucosamine (MNXM2138) + NAD(+) (MNXM8) + H2O (WATER)
Mass and charge balanced.
Compounds:
- NADH (MNXM10; chebi:57945), C21H27N7O14P2, charge -2, SMILES NC(=O)C1=CN([C@@H]2O[C@H](COP(=O)([O-])OP(=O)([O-])OC[C@H]3O[C@@H](N4C=NC5=C4N=CN=C5N)[C@H](O)[C@@H]3O)[C@@H](O)[C@H]2O)C=CC1
- H(+) (MNXM1; mnx:PROTON), H, charge 1, SMILES [H+]
- N-acetyl-D-glucosaminate (MNXM2262; chebi:38439), C8H14NO7, charge -1, SMILES CC(=O)N[C@@H](C(=O)[O-])[C@@H](O)[C@H](O)[C@H](O)CO
- N-acetyl-beta-D-glucosamine (MNXM2138; chebi:28009), C8H15NO6, charge 0, SMILES CC(=O)N[C@@H]1[C@@H](O)[C@H](O)[C@@H](CO)O[C@H]1O
- NAD(+) (MNXM8; chebi:57540), C21H26N7O14P2, charge -1, SMILES NC(=O)C1=CC=C[N+]([C@@H]2O[C@H](COP(=O)([O-])OP(=O)([O-])OC[C@H]3O[C@@H](N4C=NC5=C4N=CN=C5N)[C@H](O)[C@@H]3O)[C@@H](O)[C@H]2O)=C1
- H2O (WATER; mnx:WATER), H2O, charge 0, SMILES [H]O[H]

The same reaction in each source database:
- ModelSEED: H2O + NAD + N-Acetyl-beta-D-glucosamine = NADH + 2 H+ + N-Acetyl-D-glucosaminate

Names: N-Acetyl-D-glucosamine:NAD+ 1-oxidoreductase; R01202; N-acetylhexosamine 1-dehydrogenase
EC numbers: 1.1.1.240 (N-acetylhexosamine 1-dehydrogenase)
Source identifiers: ModelSEED rxn15156
MetaNetX MNXR173168
